Relations of Homo sapiens SPIN2B in Comparative Toxicogenomics Database, through Pathway Commons

SPIN2B is affected by Arsenic [PMID 25304211]; N(alpha)-methyl-L-tryptophan [PMID 31054353]; acrylamide [PMID 32763439]; aflatoxin B1 [PMID 27153756]; benzo[a]pyrene [PMID 27901495]; cisplatin [PMID 27392435]; doxorubicin [PMID 29803840]; valproic acid [PMID 29154799].